Organism: Homo sapiens
Source: Ramilowski location, location

Members (35):
- AMPH, DMXL2, DOC2A, DTNBP1, ICA1, OTOF, SCAMP5, SEMA4C, SLC17A5, SLC30A3, SLC6A17, SNAPIN, STX1A, SV2A, SV2B, SV2C, SVOP, SYN3, SYNPR, SYP, SYT1, SYT10, SYT11, SYT12, SYT2, SYT3, SYT4, SYT5, SYT6, SYT7, SYT9, TMEM163, VAMP1, VAMP2, ZNRF1

Category: synaptic vesicle membrane